Compound: Gomisin L1 methyl ether
KEGG compound C10621
Also called: Rubschisandrin; (-)-gamma-Schizandrin

## Properties
  Formula: C23H28O6
  Exact mass: 400.1886
  Mol weight: 400.46

## Classification
  Phytochemical compounds > Phenylpropanoids > Lignans > Lignans

## Cross-references
  CAS: 82467-51-4
  PubChem: 12804
  KNApSAcK: C00002606
  NIKKAJI: J475.145K
